Pathway: phospholipid metabolism
Organism: Shewanella amazonensis (strain ATCC BAA-1098 / SB2B)

Class: Lipid metabolism

Member: Phosphate acyltransferase, gene plsX (Sama_1983), UniProt A1S732, EC 2.3.1.274
  a fatty acyl-[ACP] + phosphate = an acyl phosphate + holo-[ACP] [RHEA:42292]
  Location: Cytoplasm
  Function: Catalyzes the reversible formation of acyl-phosphate (acyl-PO(4)) from acyl-[acyl-carrier-protein] (acyl-ACP). This enzyme utilizes acyl-ACP as fatty acyl donor, but not acyl-CoA.
  Evidence for the pathway: by sequence model
